YTHDF1: innate immunity interactions
Curated in InnateDB. Organism: Homo sapiens.

RNF2 (RING1B) physically associates with YTHDF1 (physical association). anti bait coimmunoprecipitation, epithelial cell, prostate gland, PMID 24457600